Curated chemical-gene interactions, Comparative Toxicogenomics Database
Organism: Homo sapiens

Effects on cell and tissue processes:
- the compound results in increased reactive oxygen species biosynthetic process, in Leukocytes (PMID 11896666)
- Cytochalasin B inhibits the reaction [the compound results in increased reactive oxygen species biosynthetic process], in Leukocytes (PMID 11896666)
- Genistein inhibits the reaction [the compound results in increased reactive oxygen species biosynthetic process], in Leukocytes (PMID 11896666)
- Staurosporine affects the reaction [the compound results in increased reactive oxygen species biosynthetic process], in Leukocytes (PMID 11896666)
- Wortmannin inhibits the reaction [the compound results in increased reactive oxygen species biosynthetic process], in Leukocytes (PMID 11896666)

Compound: anthophyllite (MeSH C025965)
